2,4,6-trioxohexanoate (cpd34356) in ModelSEED biochemistry

formula C6H5O5, charge -1, mass 157.102; SMILES O=CCC(=O)CC(=O)C(=O)[O-]; InChIKey FZZFPTPSFVJXGD-UHFFFAOYSA-M

MetaCyc CPD-18974

Formed in:
- O2 + Hydroxyquinol => H+ + 2,4,6-trioxohexanoate (rxn44443, EC 1.13.11.M3)
Consumed in:
- H2O + 2,4,6-trioxohexanoate => Formate + H+ + Acetylpyruvate (rxn45009, EC 3.7.1.M3)